Pathway figure: Synthetic Methods for the Preparation of Conformationally Restricted Analogues of Nicotine
Paper: Synthetic Methods for the Preparation of Conformationally Restricted Analogues of Nicotine. Biswajit Panda, et al. Molecules. 2021 Dec;26(24):7544. PMC8706964, SF3

Caption: Synthesis of conformationally restricted nicotine analogue 5 developed in 2003 by Janda et al. []. The catalytic species involved in the synthetic pathway are indicated in blue.
